Organism: Homo sapiens
Source: OmniPath curated transcription factor targets (part 2 of 2)

Targets, with the resources that list them, continued:
- IL12A: CollecTRI, CytReg, DoRothEA, ExTRI, KEGG, TRRUST; PMID 14568984, 17579043, 17982049, 18690006, 19122653, 19164128, 19185846, 20876114 and 1 more
- IL12B: CollecTRI, CytReg, DoRothEA, ExTRI, IntAct, KEGG, NTNU.Curated, RegNetwork, TRED, TRRUST; PMID 10657616, 10940886, 11058167, 11792125, 12077291, 12517966, 12820969, 14688340 and 19 more
- IL17A: CollecTRI, CytReg, DoRothEA, TRRUST; PMID 17161467, 21243522
- IL17C: CollecTRI, CytReg, DoRothEA, DoRothEA-A, ExTRI, HTRI, HTRIdb, TRRUST; PMID 21628458
- IL18: CollecTRI, CytReg, DoRothEA, KEGG, TRRUST; PMID 10227974, 15963597, 17399992
- IL1A: CollecTRI, CytReg, DoRothEA, KEGG, TRRUST; PMID 17612514, 21106671, 21131967, 23195252, 27076634, 27371733
- IL1B: CollecTRI, CytReg, DoRothEA, DoRothEA-A, ExTRI, HTRI, HTRIdb, KEGG, RegNetwork, SIGNOR, TFactS, TRED, TRRUST; PMID 10080875, 10963848, 11058167, 11114294, 11395507, 12517972, 12686724, 14960579 and 37 more
- IL1RN (interleukin 1 receptor antagonist): CollecTRI, CytReg, DoRothEA, ExTRI, TRRUST; PMID 12423202, 16553947, 20032313, 9185517
- IL2: CollecTRI, CytReg, DoRothEA, ExTRI, IntAct, KEGG, RegNetwork, TRED, TRRUST; PMID 11035116, 11145913, 12027419, 15477007, 15585831, 15710339, 1604322, 16275766 and 20 more
- IL23A: CollecTRI, CytReg, DoRothEA, ExTRI, KEGG, NTNU.Curated, TRRUST; PMID 17182554, 17569750, 17707233, 17982049, 18375954, 19122653, 19185846, 19592489 and 4 more
- IL2RA (interleukin 2 receptor subunit alpha): CollecTRI, DoRothEA, ExTRI, IntAct, KEGG, NTNU.Curated, RegNetwork, TRED, TRRUST; PMID 11781710, 23144749, 7636248, 8430069, 9135552
- IL4: CollecTRI, CytReg, DoRothEA, ExTRI, GEREDB, KEGG, RegNetwork, TFactS, TRED, TRRUST; PMID 12516545, 14688382, 15048722, 19915002, 20139176, 21989417, 25037220, 8083467 and 2 more
- IL6: CollecTRI, CytReg, DoRothEA, DoRothEA-A, ExTRI, GOA, KEGG, NTNU.Curated, RegNetwork, SIGNOR, TRED, TRRUST; PMID 10329846, 10373597, 10469356, 10542237, 10569191, 10823821, 10903137, 10963848 and 104 more
- IL7R: CollecTRI, DoRothEA, HTRI, HTRIdb; PMID 18226221
- IRF1: CollecTRI, DoRothEA, ExTRI, FANTOM4, ReMap, TRRUST; PMID 12077266, 18694960, 21200019
- IRF4: CollecTRI, DoRothEA, RegNetwork, TRED, TRRUST; PMID 17018379
- IRF7: ARACNe-GTEx, CollecTRI, DoRothEA, DoRothEA-A, FANTOM4, HTRI, HTRIdb, JASPAR, TRRUST; PMID 11877397, 15265881, 16982926
- ITGAX: CollecTRI, DoRothEA, TRRUST; PMID 7678251
- JUNB: CollecTRI, DoRothEA, TRRUST; PMID 17018379
- KDM2A: CollecTRI, DoRothEA, ReMap, TRRUST; PMID 20080798
- KLK3: CollecTRI, DoRothEA, TFactS, TRRUST; PMID 11909978, 15517885
- LCN2: CollecTRI, DoRothEA, ExTRI, TRRUST; PMID 15536164, 19707556, 20220144, 24391115
- LIPE: CollecTRI, DoRothEA, TRRUST; PMID 17272828
- LPL: CollecTRI, DoRothEA, TRRUST; PMID 20200316
- LTC4S: CollecTRI, DoRothEA, TRRUST; PMID 12574384
- MADCAM1: CollecTRI, DoRothEA, HOCOMOCO, TRRUST; PMID 15483224
- MAT2A: CollecTRI, DoRothEA, DoRothEA-A, HTRI, HTRIdb, TRRUST; PMID 14530285, 18226221
- MCL1: ARACNe-GTEx, CollecTRI, DoRothEA, ExTRI, TRRUST; PMID 18223231, 18761050, 19303700, 22496479, 24529193
- MET: CollecTRI, ExTRI, SIGNOR; PMID 19530226, 20186924
- MGMT: CollecTRI, DoRothEA, GEREDB, TRRUST; PMID 17875738, 22675172
- MIA (MIA SH3 domain containing): CollecTRI, DoRothEA, HTRI, HTRIdb, JASPAR; PMID 12665595
- MICA: CollecTRI, DoRothEA, ExTRI, GEREDB, RegNetwork, TRED, TRRUST; PMID 15494508
- MIF: CollecTRI, DoRothEA, TRRUST; PMID 18710704
- MMP1: CollecTRI, DoRothEA, TRRUST; PMID 11376631, 16210649, 16278291, 16385502
- MMP12: CollecTRI, DoRothEA, TRRUST; PMID 20051654
- MMP13: CollecTRI, DoRothEA, GEREDB, TRRUST; PMID 12734180, 19022820, 19783677
- MMP14: CollecTRI, DoRothEA, RegNetwork, TRED, TRRUST; PMID 19303700, 21627988
- MMP2: CollecTRI, DoRothEA, KEGG, TRRUST; PMID 17498959, 19303700, 20352621
- MMP3: CollecTRI, DoRothEA, ExTRI, RegNetwork, TFactS, TRED, TRRUST; PMID 11376631, 20360864, 22253074
- MMP9 (matrix metallopeptidase 9): CollecTRI, DoRothEA, DoRothEA-A, ExTRI, GEREDB, HOCOMOCO, IntAct, KEGG, NTNU.Curated, ORegAnno, RegNetwork, TFactS, TRED, TRRUST; PMID 10359016, 11060311, 11376631, 12105194, 12193473, 14600595, 14755547, 15086314 and 39 more
- MUC17: CollecTRI, DoRothEA, TRRUST; PMID 16737958
- MUC2: CollecTRI, DoRothEA, ExTRI, GEREDB, TRRUST; PMID 12237307, 12686724, 18176092, 19014523
- MUC5AC: CollecTRI, DoRothEA, ExTRI, NTNU.Curated, TRRUST; PMID 19841186
- MUC5B: CollecTRI, DoRothEA, ExTRI, NTNU.Curated, TRRUST; PMID 20935193
- MUC6: CollecTRI, DoRothEA, TRRUST; PMID 15979574
- MYC: CollecTRI, DoRothEA, ExTRI, FANTOM4, NTNU.Curated, RegNetwork, TRED, TRRUST; PMID 11114727, 12783888, 12894581, 17018379, 17673602, 17944672, 18184402, 18566231 and 6 more
- NAMPT: CollecTRI, DoRothEA, ExTRI, TRRUST; PMID 16701870, 22186408
- NCAM1: CollecTRI, DoRothEA, JASPAR, TRRUST; PMID 19091137
- NCOR1: CollecTRI, DoRothEA, ExTRI, TRRUST; PMID 11884528, 17876798
- NCOR2 (nuclear receptor corepressor 2): CollecTRI, DoRothEA, ReMap, TRRUST; PMID 17876798
- NFKB1: ARACNe-GTEx, CollecTRI, DoRothEA, ExTRI, FANTOM4, GEREDB, HOCOMOCO, JASPAR, KEGG, ReMap, TRRUST; PMID 16135789, 16513645, 16513841, 16778171, 1740105, 19469019, 20427719, 20596645 and 4 more
- NFKBIA: ARACNe-GTEx, CollecTRI, DoRothEA, ExTRI, FANTOM4, HOCOMOCO, IntAct, JASPAR, KEGG, ReMap, RegNetwork, TRED, TRRUST; PMID 11060311, 11744993, 12859951, 12885753, 15499023, 17876798, 18204072, 18981184 and 7 more
- NFKBIZ: CollecTRI, DoRothEA, HOCOMOCO, JASPAR, ReMap, TRRUST; PMID 20220144
- NLRP2: CollecTRI, DoRothEA, ExTRI, TRRUST; PMID 18056399
- NOLC1: ARACNe-GTEx, CollecTRI, DoRothEA, TRRUST; PMID 21266110
- NOS1: CollecTRI, DoRothEA, ExTRI, GOA, TRRUST; PMID 17081374, 17250678, 23811396
- NOS2: CollecTRI, DoRothEA, ExTRI, GEREDB, KEGG, NTNU.Curated, RegNetwork, TFactS, TRED, TRRUST; PMID 10085153, 11036073, 12057007, 14978160, 15170030, 15350552, 16169848, 16283237 and 16 more
- NOS3: CollecTRI, DoRothEA, DoRothEA-A, ExTRI, HTRI, HTRIdb, TRRUST; PMID 14570928, 17081374, 18397880
- NOX4: CollecTRI, DoRothEA, TRRUST; PMID 20622120
- NOX5: CollecTRI, DoRothEA, TRRUST; PMID 22348975
- NPPB: CollecTRI, DoRothEA, SIGNOR, TRRUST; PMID 15837525
- NQO1: CollecTRI, DoRothEA, HTRI, HTRIdb; PMID 9058597
- NR4A1: CollecTRI, DoRothEA, DoRothEA-A, HTRI, HTRIdb, RegNetwork, TRED; PMID 20018891
- NR4A2: CollecTRI, DoRothEA, ExTRI, HTRI, HTRIdb, NTNU.Curated; PMID 11884470, 20018891
- NR4A3: CollecTRI, DoRothEA, HTRI, HTRIdb; PMID 20018891
- NRF1: CollecTRI, DoRothEA, ExTRI, NTNU.Curated, Pavlidis2021, TRRUST; PMID 20587593
- OLFM4: CollecTRI, DoRothEA, ExTRI, NTNU.Curated, TRRUST; PMID 18764868, 19908244
- OLR1: CollecTRI, DoRothEA, TRRUST; PMID 15001526
- OPTN: CollecTRI, DoRothEA, HOCOMOCO, JASPAR, TRRUST; PMID 19340308
- OXTR: CollecTRI, DoRothEA, TRRUST; PMID 21734268
- PADI1: CollecTRI, DoRothEA, HTRI, HTRIdb; PMID 20596086
- PCK2: CollecTRI, DoRothEA, GEREDB, RegNetwork, SIGNOR, TRED, TRRUST; PMID 20137375
- PCYT2: CollecTRI, DoRothEA, TRRUST; PMID 18583706
- PDK4: CollecTRI, DoRothEA, TRRUST; PMID 21625432
- PGR: CollecTRI, DoRothEA, RegNetwork, TRED, TRRUST; PMID 8626413
- PIGR: CollecTRI, DoRothEA, DoRothEA-A, HTRI, HTRIdb, RegNetwork, TRED, TRRUST; PMID 10803841
- PINK1: DoRothEA, ORegAnno; PMID 25108683
- PLA2G2A: CollecTRI, DoRothEA, TRRUST; PMID 11899260
- PLAU: CollecTRI, DoRothEA, DoRothEA-A, ExTRI, GEREDB, HTRI, HTRIdb, KEGG, NTNU.Curated, TRRUST; PMID 10467400, 11689575, 17407600, 18226221, 19165610, 20018891, 20352621, 22797919 and 1 more
- PLAUR: ARACNe-GTEx, CollecTRI, DoRothEA, TRRUST; PMID 12244126, 19020743
- PLIN1: CollecTRI, DoRothEA, TRRUST; PMID 17272828
- POU2F2: CollecTRI, DoRothEA, ReMap, TRRUST; PMID 9360945
- PPARA: CollecTRI, DoRothEA, ExTRI, NTNU.Curated, RegNetwork, TRED, TRRUST; PMID 10542237, 20054868
- PPARD: ARACNe-GTEx, CollecTRI, DoRothEA, RegNetwork, TRED, TRRUST; PMID 14708613
- PPIG: CollecTRI, DoRothEA, TRRUST; PMID 19928584
- PROX1: CollecTRI, DoRothEA, TRRUST; PMID 19901262
- PSMB10: CollecTRI, DoRothEA, TRRUST; PMID 18694960
- PSMB9: CollecTRI, DoRothEA, TRRUST; PMID 18694960
- PTAFR: CollecTRI, DoRothEA, TRRUST; PMID 11502209
- PTEN: CollecTRI, DoRothEA, ExTRI, TRRUST; PMID 11799112, 14729949, 17334236, 19940030
- PTGER4: CollecTRI, DoRothEA, TRRUST; PMID 23300802
- PTGES: CollecTRI, DoRothEA, TRRUST; PMID 17928629
- PTGFR: CollecTRI, DoRothEA, TRRUST; PMID 16855208
- PTGS1: CollecTRI, DoRothEA, TRRUST; PMID 19570036
- PTGS2: CollecTRI, DoRothEA, ExTRI, GEREDB, KEGG, NTNU.Curated, Pavlidis2021, RegNetwork, TRED, TRRUST; PMID 10827178, 11082190, 12067569, 12349897, 12466023, 12471036, 12622742, 12871860 and 35 more
- PTHLH: CollecTRI, DoRothEA, HOCOMOCO, JASPAR, TRRUST; PMID 17554373
- PTPN13: CollecTRI, DoRothEA, KEGG, TRRUST; PMID 11696979, 16306044
- PTPN6: CollecTRI, DoRothEA, TRRUST; PMID 18948549
- PTX3: CollecTRI, DoRothEA, DoRothEA-A, HTRI, HTRIdb, RegNetwork, TRED; PMID 18226221
- REPS2: CollecTRI, DoRothEA, TRRUST; PMID 15184881
- RGS1: CollecTRI, DoRothEA, HTRI, HTRIdb; PMID 20018891
- RGS20: CollecTRI, DoRothEA, HTRI, HTRIdb; PMID 18226221
- RGS4: CollecTRI, DoRothEA, TRRUST; PMID 18260825
- RIPK2: ARACNe-GTEx, CollecTRI, DoRothEA, HOCOMOCO, TRRUST; PMID 19693652
- S100A6: CollecTRI, DoRothEA, ExTRI, GEREDB, NTNU.Curated, RegNetwork, TRED, TRRUST; PMID 12859951, 18753141
- SAA1: CollecTRI, DoRothEA, ExTRI, HOCOMOCO, NTNU.Curated, TRRUST; PMID 16236134, 23391827, 7706280
- SAA2: CollecTRI, DoRothEA, ExTRI, GEREDB, HOCOMOCO, RegNetwork, TFactS, TRED, TRRUST; PMID 15812237, 8244997, 9570146
- SDC1: CollecTRI, DoRothEA, TRRUST; PMID 16132527
- SELE: CollecTRI, DoRothEA, DoRothEA-A, ExTRI, HTRI, HTRIdb, IntAct, JASPAR, KEGG, RegNetwork, TFactS, TRED, TRRD, TRRUST; PMID 10946302, 11827962, 12408953, 12885753, 17371946, 19422386, 23042817, 8867672 and 1 more
- SERPINA3: CollecTRI, DoRothEA, TRRUST; PMID 11027208
- SERPINB1: CollecTRI, DoRothEA, TRRUST; PMID 10861849
- SERPINE1: CollecTRI, DoRothEA, ExTRI, KEGG, NTNU.Curated, ReMap, TRRUST; PMID 10839991, 11757833, 12675842, 15631825
- SFTPA1 (surfactant protein A1): CollecTRI, DoRothEA, TRRUST; PMID 12040027
- SIRT1 (sirtuin 1): CollecTRI, DoRothEA, DoRothEA-A, ExTRI, HOCOMOCO, HTRI, HTRIdb, JASPAR, TRRUST; PMID 15152190, 20617556, 24064732
- SLC25A27: CollecTRI, DoRothEA, HOCOMOCO, TRRUST; PMID 20385226
- SLC9A2: CollecTRI, DoRothEA, JASPAR, TRRUST; PMID 11254504
- SNAI1: ARACNe-GTEx, CollecTRI, DoRothEA, TRRUST; PMID 17665043, 18477483, 19538137
- SOCS3: CollecTRI, DoRothEA, ExTRI, KEGG, NTNU.Curated, TRRUST; PMID 23335796, 23386688
- SOD2: CollecTRI, DoRothEA, ExTRI, GEREDB, NTNU.Curated, ReMap, TRRUST; PMID 10760955, 11880364, 14515147, 15330761, 16850160, 17085785, 18779124, 19507253 and 2 more
- STAT1: CollecTRI, DoRothEA, ReMap, TRRUST; PMID 25040843
- STAT3: ARACNe-GTEx, CollecTRI, DoRothEA, ReMap, TRRUST; PMID 25040843
- STAT4: CollecTRI, DoRothEA, TRRUST; PMID 17046972
- STC2: CollecTRI, DoRothEA, HTRI, HTRIdb; PMID 18226221
- STK39: CollecTRI, DoRothEA, TRRUST; PMID 18787102
- TAC1: CollecTRI, PAZAR, TFactS; PMID 17277111, 17709376
- TAP1: ARACNe-GTEx, CollecTRI, DoRothEA, TRRUST; PMID 18694960
- TAP2: CollecTRI, DoRothEA, TRRUST; PMID 18694960
- TAPBP: CollecTRI, DoRothEA, HOCOMOCO, JASPAR, TRRUST; PMID 18694960
- TBP: CollecTRI, DoRothEA, TRRUST; PMID 7706261, 9023117
- TBX21: CollecTRI, DoRothEA, KEGG, TRRUST; PMID 17407192
- TERT: CollecTRI, DoRothEA, TRRUST; PMID 18541630
- TF: CollecTRI, DoRothEA, TRRUST; PMID 12744731, 22119392
- TFF1: CollecTRI, DoRothEA, TRRUST; PMID 17565651
- TFF3: CollecTRI, DoRothEA, TRRUST; PMID 12297725, 12912861
- THBD (thrombomodulin): CollecTRI, DoRothEA, KEGG, TRRUST; PMID 17211835, 22406829
- TIMP1: ARACNe-GTEx, CollecTRI, DoRothEA, ExTRI, TRRUST; PMID 14600595, 17012236
- TLR2: CollecTRI, DoRothEA, ExTRI, GEREDB, TRRUST; PMID 11739511, 12686724, 17728249, 19779021
- TLR3: CollecTRI, DoRothEA, TRRUST; PMID 16423052, 20658750
- TLR7: CollecTRI, DoRothEA, TRRUST; PMID 16423052, 20658750
- TLR9 (toll like receptor 9): CollecTRI, DoRothEA, ExTRI, NTNU.Curated, TRRUST; PMID 15294971, 25194054
- TNC: CollecTRI, DoRothEA, ExTRI, NTNU.Curated, ReMap, TRRUST; PMID 20723226, 9154819
- TNF (tumor necrosis factor): CollecTRI, CytReg, DoRothEA, ExTRI, IntAct, KEGG, RegNetwork, TFactS, TRED, TRRUST; PMID 10079106, 10201927, 10485496, 10551799, 10553096, 10748079, 10754326, 10837498 and 128 more
- TNFAIP3: CollecTRI, DoRothEA, FANTOM4, HOCOMOCO, IntAct, JASPAR, KEGG, ReMap, TRRUST; PMID 10807933, 11880364, 19343319
- TNFRSF10A: ARACNe-GTEx, CollecTRI, DoRothEA, GEREDB, RegNetwork, TRED, TRRUST; PMID 12615723, 21243522
- TNFRSF10B: ARACNe-GTEx, CollecTRI, DoRothEA, RegNetwork, TRED, TRRUST; PMID 18523266, 18599488, 19351839
- TNFRSF11B: CollecTRI, DoRothEA, HTRI, HTRIdb; PMID 18226221
- TNFRSF13C: CollecTRI, DoRothEA, TRRUST; PMID 20025535
- TNFRSF9 (TNF receptor superfamily member 9): CollecTRI, DoRothEA, TRRUST; PMID 12706838
- TNFSF10: CollecTRI, DoRothEA, GEREDB, TRRUST; PMID 11544302, 12615723, 20542572, 21243522
- TNFSF14: CollecTRI, DoRothEA, TRRUST; PMID 21243522
- TNIP3: CollecTRI, DoRothEA, TRRUST; PMID 18081698
- TP53: CollecTRI, DoRothEA, ExTRI, FANTOM4, RegNetwork, TFactS, TRED, TRRUST; PMID 10348347, 11032029, 15155458, 18269916, 20061391, 21332394, 21887328, 8051093 and 1 more
- TRAF1 (TNF receptor associated factor 1): CollecTRI, DoRothEA, ExTRI, KEGG, ReMap, SIGNOR, TRRUST; PMID 10823821, 11297551, 14991743, 17018379, 17673602, 19343319, 19383900, 9733516 and 1 more
- TRAF2: CollecTRI, DoRothEA, ExTRI, KEGG, ReMap, SIGNOR, TRRUST; PMID 15041463, 15723831, 19392652, 21573233, 9733516
- TRIB3: CollecTRI, DoRothEA, RegNetwork, TRED, TRRUST; PMID 12736262
- TRIM21: CollecTRI, DoRothEA, TRRUST; PMID 23391827
- TRPC1: CollecTRI, DoRothEA, TRRUST; PMID 16709572
- TSLP (thymic stromal lymphopoietin): CollecTRI, DoRothEA, TRRUST; PMID 22270071
- TWIST1: CollecTRI, DoRothEA, ExTRI, NTNU.Curated, TRRUST; PMID 22253230
- UPP1: CollecTRI, DoRothEA, ExTRI, TRRUST; PMID 16397116, 20544543
- VCAM1: CollecTRI, DoRothEA, DoRothEA-A, ExTRI, HTRI, HTRIdb, KEGG, RegNetwork, TFactS, TRED, TRRD, TRRUST; PMID 10329958, 10496926, 10553096, 10833420, 10946302, 11359843, 16249517, 16317091 and 11 more
- VEGFA: CollecTRI, DoRothEA, IntAct, KEGG, TRRUST; PMID 12160329, 15517885, 15856023, 16684540, 17407600, 17673602, 18056465, 18184402 and 2 more
- VEGFD: CollecTRI, DoRothEA, KEGG, TRRUST; PMID 18941249
- VWF: CollecTRI, DoRothEA, TRRUST; PMID 10848823
- WT1: CollecTRI, DoRothEA, ExTRI, RegNetwork, TRED, TRRUST; PMID 11243407, 9572484
- XIAP: CollecTRI, DoRothEA, KEGG, TRRUST; PMID 14739605, 15041463, 15756023, 16157589, 16453001, 18223231, 18566231, 18761050 and 1 more
- YY1: CollecTRI, DoRothEA, ExTRI, NTNU.Curated, TFactS, TRRUST; PMID 16784892, 17438126

Transcription factor: RELA (RELA proto-oncogene, NF-kB subunit)
